Text mining of the figure suggests these Homo sapiens genes: GZMA, IFNG, IL22

Caption: This conceptual diagram visualizes the host–microbiome interactions in healthy conditions (left) and its disruption and transition into the disease state in ME/CFS (right). The base icons of the figure remain consistent, whereas gradients and changes in color and size visually represent the progression of the disease. Process of production and processing is represented by lines with arrows, where the color indicates an increase (red) or decrease (blue) in the pathway in disease; lines without arrows indicate correlations, with red representing positive and blue representing negative correlations. In healthy conditions, microbial metabolites support immune regulation, maintaining mucosal integrity and healthy inflammatory responses by positively regulating Treg and Th22 cell activity, and controlling Th17 activities, including the secretion of IL-17 (purple cells), IL-22 (blue) and IFN-γ. These microbial metabolites also maintain many positive interactions with plasma metabolites like lipids, bile acids, vitamins and phenols. In ME/CFS, there is a significant decrease in beneficial microbes and a disruption in metabolic pathways, marked by a decrease in the butyrate (brown-red dots) and BCAA (yellow) pathways and an increase in tryptophan (green) and benzoate (red) pathways. These changes are linked to gastrointestinal issues. In ME/CFS, the regulatory capacity of the immune system diminishes, leading to the loss of health-associated interactions with Th17, Th22 and Treg cells, and an increase in inflammatory immune activity. Pathogenic immune cells, including CD8 MAIT and γδT cells, show increased activity, along with the secretion of inflammatory cytokines such as IFN-γ and GzmA, contributing to worsened general health and social functioning. Healthy interactions between gut microbial metabolites and plasma metabolites weaken or even reverse in the disease state. A notable strong connection increased in ME/CFS is benzoate transformation to hippurate, associated with emotional disturbances, sleep issues, and fatigue. Created in BioRender. Xiong, R. (2025) https://BioRender.com/cje1xlx
Paper: AI-driven multi-omics modeling of myalgic encephalomyelitis/chronic fatigue syndrome. Ruoyun Xiong, et al. Nat Med. 2025 Sep;31(9). PMC12416096, F5
Pathway figure: Dysbiotic host–microbiome interactions in ME/CFS
